Candidate Homo sapiens genes, from OCR of the figure and alias matching: PRKCD, PRKCB, PRKCE, PRKD3, PRKCG, PRKCH, PRKCI, PRKCA, PRKCQ, PRKCZ

Caption: Schematic diagram depicting a single pathway from hyperglycemia to TGF-β and multiple pathways from insulin resistance to PIIINP.BMI: Body Mass Index, PIIINP: Procollagen type III N-terminal propeptide, PKC: Protein Kinase C, TGF-β: Transforming growth factor-βSquares indicate fibrosis biomarkers of interest.
Paper: Associations between metabolic dysregulation and circulating biomarkers of fibrosis: the Cardiovascular Health Study. Isha Agarwal, et al. Metabolism. ;64(10):1316-1323. PMC4939831, F2
Pathway figure: Associations between metabolic dysregulation and circulating biomarkers of fibrosis: the Cardiovascular Health Study.
